A KEGG ortholog group

Functional classification
KEGG Orthology (KO) > Brite Hierarchies > Protein families: genetic information processing > DNA repair and recombination proteins
DNA repair and recombination proteins > Prokaryotic type > DSBR (double strand breaks repair) > HR (homologous recombination) > Archaeal homologous recombinant proteins

The ortholog described above: DNA repair protein RadB
KEGG ortholog K04484
Symbol: radB

Cross-references
COG: COG0468

References
Komori K et al. Both RadA and RadB are involved in homologous recombination in Pyrococcus furiosus. J Biol Chem 275:33782-90 (2000) doi:10.1074/jbc.M004557200
